MetaCyc pathway: N6-L-threonylcarbamoyladenosine37-modified tRNA biosynthesis

2 reactions in ModelSEED biochemistry, ordered through shared intermediates.

1. rxn40257 | ATP:L-threonyl,bicarbonate adenylyltransferase | ATP + L-Threonine + H2CO3 <=> H2O + PPi + L-Threonylcarbamoyladenylate | EC 2.7.7.87
2. rxn46535 | unnamed reaction | 16S-rRNA-adenine1408 + L-Threonylcarbamoyladenylate <=> AMP + H+ + N6-L-threonylcarbamoyladenine37-tRNAs | EC 2.3.1.234

Classes: Nucleic Acid Processing; Macromolecule Modification